Protein: Nkx2-2 (NK2 homeobox 2)
Species: Mus musculus
Database: PhosphoSitePlus regulatory sites
Protein type: Cell development/differentiation; Transcription factor
UniProt: P42586

Modified sites with a known effect (1):
- S199 phosphorylation: MEVTPLPsPRRVAVP | process: cell differentiation, inhibited | PMID 31932307
